MNXR191475: reaction in the MetaNetX namespace

Reaction: 2 hydroxyl (MNXM1108315) + dGTP (MNXM344) = 8-oxo-dGTP (MNXM1363616) + H2O (WATER)
Mass and charge balanced.
Compounds:
- hydroxyl (MNXM1108315; chebi:29191), HO, charge 0, SMILES [H][O]
- dGTP (MNXM344; chebi:61429), C10H12N5O13P3, charge -4, SMILES NC1=NC2=C(N=CN2[C@H]2C[C@H](O)[C@@H](COP(=O)([O-])OP(=O)([O-])OP(=O)([O-])[O-])O2)C(=O)N1
- 8-oxo-dGTP (MNXM1363616; chebi:77896), C10H12N5O14P3, charge -4, SMILES NC1=NC2=C(NC(=O)N2[C@H]2C[C@H](O)[C@@H](COP(=O)([O-])OP(=O)([O-])OP(=O)([O-])[O-])O2)C(=O)N1
- H2O (WATER; mnx:WATER), H2O, charge 0, SMILES [H]O[H]

The same reaction in each source database:
- MetaCyc RXN-11410: dGTP + 2 hydroxyl radical => 8-oxo-dGTP + H2O
